# THAP domain-containing protein 4
KEGG ortholog K23205
Symbol: THAP4

## Functional classification
  KEGG Orthology (KO) > Brite Hierarchies > Protein families: genetic information processing > Chromosome and associated proteins
  Chromosome and associated proteins > Eukaryotic type > Gene silencing > Transposable elements

## Genes in model organisms
  Homo sapiens (human): THAP4
  Mus musculus (house mouse): Thap4
  Rattus norvegicus (rat): Thap4

## References
  Roussigne M et al. The THAP domain: a novel protein motif with similarity to the DNA-binding domain of P element transposase. Trends Biochem Sci 28:66-9 (2003) doi:10.1016/S0968-0004(02)00013-0
